An enzyme class
Reactions measured:
- NAD+ + H2O + Glycolaldehyde <-> NADH + H+ + Glycolate
- NAD+ + H2O + Acetaldehyde <-> NADH + H+ + Acetate
- NAD+ + H2O + D-Erythrose 4-phosphate <-> NADH + H+ + 4-Phospho-D-erythronate
- NAD+ + H2O + 4-Aminobutanal <-> NADH + H+ + 4-Aminobutanoate
- NAD+ + (R)-Mandelate <-> NADH + H+ + alpha-Oxo-benzeneacetic acid
- H+ + NADPH + L-Glutamyl-tRNA(Glu) <-> H2O + NADP+ + tRNA(Glu) + (S)-4-Amino-5-oxopentanoate
- NAD+ + H2O + 2-Hydroxy-5-carboxymethylmuconate semialdehyde <-> NADH + H+ + 5-Carboxymethyl-2-hydroxymuconate
- NAD+ + H2O + 5-(2'-Formylethyl)-4,6-dihydroxypicolinate <-> NADH + H+ + 5-(2'-Carboxyethyl)-4,6-dihydroxypicolinate
- H2O + NADP+ + 5-(2'-Formylethyl)-4,6-dihydroxypicolinate <-> H+ + NADPH + 5-(2'-Carboxyethyl)-4,6-dihydroxypicolinate
- NAD+ + H2O + 2-Carboxybenzaldehyde <-> NADH + H+ + Phthalate
- NAD+ + H2O + 1-Hydroxy-2-naphthaldehyde <-> NADH + H+ + 1-Hydroxy-2-naphthoate
- NAD+ + H2O + (Z)-2-Methyl-5-isopropylhexa-2,5-dienal <-> NADH + H+ + cis-2-Methyl-5-isopropylhexa-2,5-dienoic acid
- NAD+ + H2O + trans-2-Methyl-5-isopropylhexa-2,5-dienal <-> NADH + H+ + trans-2-Methyl-5-isopropylhexa-2,5-dienoic acid
- H+ + NADPH + N2-Acetyl-L-aminoadipyl-delta-phosphate <-> Phosphate + NADP+ + N2-Acetyl-L-aminoadipate semialdehyde
- NAD+ + H2O + Salicylaldehyde <-> NADH + H+ + Salicylate
- NAD+ + H2O + Propanal <-> NADH + H+ + Propanoate

EC 1.2.1, With NAD(+) or NADP(+) as acceptor (SABIO-RK enzyme)
Class: Oxidoreductases > Acting on the aldehyde or oxo group of donors > With NAD(+) or NADP(+) as acceptor